undecaprenyl diphosphate synthase (Ditrans,polycis-undecaprenyl-diphosphate synthase ((2E,6E)-farnesyl-diphosphate specific), ispU, UniProt P60472)

Organism: Escherichia coli K-12
Cofactors: Magnesium
EC: 2.5.1.31
Copies in the complex: 2

Reactions catalysed
Farnesyl pyrophosphate + 8 Isopentenyl pyrophosphate => 8 Pyrophosphate + di-trans,octa-cis-undecaprenyl diphosphate

Function
Generates ditrans,octacis-undecaprenyl pyrophosphate (UPP) from isopentenyl pyrophosphate (IPP) and farnesyl diphosphate (FPP). UPP is the precursor of glycosyl carrier lipid in the biosynthesis of bacterial cell wall polysaccharide components such as peptidoglycan and lipopolysaccharide.